Relations of Homo sapiens KRT18P18 in Comparative Toxicogenomics Database, through Pathway Commons

KRT18P18 is affected by DDT [PMID 25014179].